Rogletimide (USAN/INN)
KEGG drug D05746

## Properties
  Formula: C12H14N2O2
  Exact mass: 218.1055
  Mol weight: 218.25

## Efficacy
  Antineoplastic, Estrogen biosynthesis inhibitor

## Targets
  CYP19A1 (ARO)

## Pathways of the targets
  Steroid hormone biosynthesis (hsa00140)

## Classification
  Target-based classification of drugs > Enzymes > Oxidoreductases (EC1) > Cytochrome P450 > CYP19A1 (ARO)

## Comment
  Aromatase inhibitor

## Cross-references
  CAS: 121840-95-7
  PubChem: 47207407
  LigandBox: D05746
  NIKKAJI: J450.893I
